One subsystem of OptFlux repository model iCyn731, a genome-scale metabolic model of an organism that the file does not name: 1 reaction and 1 gene.
The model file names no subsystems; reactions are grouped by the subsystem or pathway that their identifiers have in BiGG, VMH, KEGG or MetaCyc, so a group may be only a fragment of its pathway.

reaction | equation | compartment | EC | gene rule | PMID
Superoxide:superoxide oxidoreductase | 2 H+ + 2 O2- => O2 + H2O2 | cytosol | 1.15.1.1 | Cyan7425_1660 | -

Subsystem: superoxide radicals degradation